# probable transcriptional regulator (PA2383)

Organism: Pseudomonas aeruginosa PAO1
Location: Cytoplasmic
General function: regulation of transcription, DNA-templated
Specific function: sequence-specific DNA binding transcription factor activity

## Gene Ontology
Function: sequence-specific DNA binding transcription factor activity
Process: regulation of transcription, DNA-templated